Organism: Natronomonas pharaonis (strain ATCC 35678 / DSM 2160 / CIP 103997 / JCM 8858 / NBRC 14720 / NCIMB 2260 / Gabara) (Halobacterium pharaonis)

Member: Fructose-1,6-bisphosphatase class 1, gene fbp (NP_1592A), UniProt Q3ISJ9, EC 3.1.3.11
  beta-D-fructose 1,6-bisphosphate + H2O = beta-D-fructose 6-phosphate + phosphate [RHEA:11064]
  Cofactors: Mg(2+)
  Location: Cytoplasm
  Evidence for the pathway: by sequence model
Member: Probable glucose-6-phosphate isomerase, gene pgi (NP_4992A), UniProt Q3IMS0, EC 5.3.1.9
  alpha-D-glucose 6-phosphate = beta-D-fructose 6-phosphate [RHEA:11816]
  Location: Cytoplasm
  Function: Catalyzes the reversible isomerization of glucose-6-phosphate to fructose-6-phosphate.
  Evidence for the pathway: by sequence model

Pathway: gluconeogenesis (carbohydrate biosynthesis) in Natronomonas pharaonis (strain ATCC 35678 / DSM 2160 / CIP 103997 / JCM 8858 / NBRC 14720 / NCIMB 2260 / Gabara) (Halobacterium pharaonis).
